# acdh-12, Protein ACDH-12 (Caenorhabditis elegans)

Lipid-related gene in the LIPID MAPS Proteome Database (LMP007854). Gene ID 174180. UniProt Q19057, Q6AHQ5.

Synonyms: CELE_E04F6.5
Similarity: Belongs to the acyl-CoA dehydrogenase family.
GO function: acyl-CoA dehydrogenase activity (IEA); flavin adenine dinucleotide binding (IEA)
Domains: Acyl-CoA dehydrogenase, conserved site; Acyl-CoA dehydrogenase/oxidase C-terminal; Acyl-CoA dehydrogenase/oxidase, N-terminal; Acyl-CoA dehydrogenase/oxidase, N-terminal and middle domain; Acyl-CoA oxidase/dehydrogenase, central domain